Chorismate biosynthesis in Mycobacterium tuberculosis (strain ATCC 25618 / H37Rv)

Class: Metabolic intermediate biosynthesis

Sub-pathway: chorismate from D-erythrose 4-phosphate and phosphoenolpyruvate
Step 1 of 7: Phospho-2-dehydro-3-deoxyheptonate aldolase AroG, gene aroG (Rv2178c), UniProt O53512, EC 2.5.1.54
  D-erythrose 4-phosphate + phosphoenolpyruvate + H2O => 7-phospho-2-dehydro-3-deoxy-D-arabino-heptonate + phosphate [RHEA:14717] PMID:16288916
  Cofactors: Mn(2+), Co(2+), Cd(2+)
  Regulation: Feedback inhibited by tryptophan, tyrosine, phenylalanine and chorismate.
  Evidence for the pathway: curator inference (PMID:16288916)
Step 2 of 7: 3-dehydroquinate synthase, gene aroB (Rv2538c), UniProt P9WPX9, EC 4.2.3.4
  7-phospho-2-dehydro-3-deoxy-D-arabino-heptonate = 3-dehydroquinate + phosphate [RHEA:21968]
  Cofactors: NAD(+), Co(2+), Zn(2+)
  Location: Cytoplasm
  Function: Catalyzes the conversion of 3-deoxy-D-arabino-heptulosonate 7-phosphate (DAHP) to dehydroquinate (DHQ).
  Evidence for the pathway: by sequence model
Step 3 of 7: 3-dehydroquinate dehydratase, gene aroQ (Rv2537c), UniProt P9WPX7, EC 4.2.1.10
  3-dehydroquinate = 3-dehydroshikimate + H2O [RHEA:21096]
Step 5 of 7: Shikimate kinase, gene aroK (Rv2539c), UniProt P9WPY3, EC 2.7.1.71
  shikimate + ATP = 3-phosphoshikimate + ADP + H(+) [RHEA:13121] PMID:11483005, PMID:17020768
  Cofactors: Mg(2+)
  Location: Cytoplasm
  Function: Catalyzes the specific phosphorylation of the 3-hydroxyl group of shikimic acid using ATP as a cosubstrate.
Step 6 of 7: 3-phosphoshikimate 1-carboxyvinyltransferase, gene aroA (Rv3227), UniProt P9WPY5, EC 2.5.1.19
  3-phosphoshikimate + phosphoenolpyruvate => 5-O-(1-carboxyvinyl)-3-phosphoshikimate + phosphate [RHEA:21256] PMID:11483005
  Location: Cytoplasm
  Evidence for the pathway: curator inference
Step 7 of 7: Chorismate synthase, gene aroC (Rv2540c), UniProt P9WPY1, EC 4.2.3.5
  5-O-(1-carboxyvinyl)-3-phosphoshikimate = chorismate + phosphate [RHEA:21020]
  Cofactors: FMNH2
  Function: Catalyzes the anti-1,4-elimination of the C-3 phosphate and the C-6 proR hydrogen from 5-enolpyruvylshikimate-3-phosphate (EPSP) to yield chorismate, which is the branch point compound that serves as the starting substrate for the three terminal pathways of aromatic amino acid biosynthesis. This reaction introduces a second double bond into the aromatic ring system.
  Evidence for the pathway: by sequence model
